Toxin YoeB (yoeB, b4539, UniProt P69348)

Organism: Escherichia coli K-12 MG1655
EC: 3.1.-.-
General function: transcription, DNA-templated
Specific function: Toxic component of a toxin-antitoxin (TA) module. Its mode of function is controversial; it has been proposed to be an mRNA interferase but also an inhibitor of translation initiation. When overproduced in wild-type cells, inhibits bacterial growth and translation by cleavage of mRNA molecules while it has a weak effect on colony forming ability. Overproduction of Lon protease specifically activates YoeB-dependent mRNA cleavage, leading to lethality. YefM binds to the promoter region of the yefM-yeoB operon to repress transcription, YeoB acts as a corepressor.Shown in vitro to be an mRNA interferase that requires translation for substrate cleavage; if the mRNA is mutated so as to not be translatable it is no longer cleaved. Cleavage only occurs within translated regions. Has RNase activity and preferentially cleaves at the 3'-end of purine ribonucleotides.Also shown in vitro to be a translation initiation blocker. Binds to the 70S ribosome and 50S ribosomal subunit; binding is inhibited by hygromycin A and tetracycline, both of which bind to the 30S subunit in the A site. Thus YoeB is located at the interface between 50S and 30S ribosomes and interacts with the A site where it cleaves mRNA, blocking translation initiation.

Gene Ontology
Function: endoribonuclease activity; endoribonuclease activity, producing 3'-phosphomonoesters; mRNA catabolic process; mRNA cleavage; negative regulation of nucleic acid-templated transcription; negative regulation of translational initiation; regulation of transcription, DNA-templated; ribosomal small subunit binding; RNA binding; RNA phosphodiester bond hydrolysis, endonucleolytic; single-species biofilm formation; transcription corepressor activity; transcription, DNA-templated